MIBiG BGC0003197: biphenomycin A, biphenomycin B, biphenomycin C

Organism: Streptomyces filipinensis (NCBI taxon 66887)
Biosynthetic class: ribosomal, RiPP (RiPP type Other; peptidases bpmI; precursor peptide bpmA, core MGESNTDQKILEEIEDLDSLEVLEAEDLDDSVAFHAFRFRS; other crosslink between residues 8 and 10 (Phe-Phe C-C cross-link))
Locus: PV659837.1. Evidence linking the locus to the compound: Homology-based prediction [doi:10.1021/jacs.5c06044]
Annotation: completeness unknown, quality questionable.

Compounds
- biphenomycin A: C23H28N4O8, 488.1907 Da; SMILES OC1=C(C[C@H](N)C2=O)C=C(C3=CC=C(O)C([C@@H](O)[C@H](NC([C@H](C[C@@H](O)CN)N2)=O)C(O)=O)=C3)C=C1; structure evidence: NMR [doi:10.7164/antibiotics.38.1462, doi:10.1021/jo00233a024]; NMR [doi:10.1021/ja00201a008]; database ids pubchem:127508
- biphenomycin B: C23H28N4O7, 472.1958 Da; SMILES OC1=C(C[C@H](N)C2=O)C=C(C3=CC=C(O)C(C[C@H](NC([C@H](C[C@@H](O)CN)N2)=O)C(O)=O)=C3)C=C1; structure evidence: NMR [doi:10.7164/antibiotics.38.1462]; Mass spectrometry [doi:10.7164/antibiotics.38.1453]; database ids pubchem:127500
- biphenomycin C: C32H45N9O11, 731.3239 Da; SMILES C1[C@@H](C(=O)N[C@H](C(=O)N[C@@H]([C@@H](C2=C(C=CC(=C2)C3=CC1=C(C=C3)O)O)O)C(=O)NC(CCCN=C(N)N)C(=O)N[C@@H](CO)C(=O)O)C[C@H](CN)O)N; structure evidence: NMR [doi:10.7164/antibiotics.46.135]; Mass spectrometry [doi:10.7164/antibiotics.46.135]; database ids pubchem:139584662, npatlas:NPA005626

Annotated genes
- bpmE (XXM58808.1): multinuclear nonheme iron-dependent oxidative enzyme
- bpmA (XXM58804.1): putative precursor peptide
- bpmB (XXM58805.1): major-facilitator-superfamily transporter
- bpmC (XXM58806.1): arginase
- bpmD (XXM58807.1): B12-dependent rSAM enzyme
- bpmF (XXM58809.1): RRE-containing MNIO partner protein
- bpmG (XXM58810.1): ornithine hydroxylase
- bpmH (XXM58811.1): alpha-KG-dependent HExxH-motif-containing beta-hydroxylase
- bpmI (XXM58812.1): protease

References: doi:10.1021/jacs.5c06044, doi:10.7164/antibiotics.38.1462, doi:10.1021/jo00233a024, doi:10.1021/ja00201a008, doi:10.7164/antibiotics.38.1453, doi:10.7164/antibiotics.46.135